EC 3.2.1.2: beta-amylase (BRENDA) (part 4 of 6)
Reaction: Hydrolysis of (1->4)-alpha-D-glucosidic linkages in polysaccharides so as to remove successive maltose units from the non-reducing ends of the chains

Protein in Thermococcus sp.: CL1_0868 (I3ZTN9) [Jeon 2014]
Substrates and products in Thermococcus sp.: amylopectin + H2O -> maltose + ? (the enzyme only releases maltose from polymers such as soluble starch, amylopectin, and glycogen, while maltose is rarely detected from reaction with amylose and pullulan) [Jeon 2014]; glycogen + H2O -> maltose + ? (the enzyme only releases maltose from polymers such as soluble starch, amylopectin, and glycogen, while maltose is rarely detected from reaction with amylose and pullulan) [Jeon 2014]; maltopentaose + H2O -> 2 maltose + D-glucose (the enzyme displays dual hydrolysis activity toward alpha-1,4- and alpha-1,6-glycosidic linkages, the catalytic efficiency of 6-O-maltosyl-beta-cyclodextrin is 16fold higher than that of maltotriose. Compared to the kcat/Km value toward maltotriose, the values for longer substrates such as maltotetraose and maltopentaose are negligible) [Jeon 2014]; maltotetraose + H2O -> 2 maltose (the enzyme displays dual hydrolysis activity toward alpha-1,4- and alpha-1,6-glycosidic linkages, the catalytic efficiency of 6-O-maltosyl-beta-cyclodextrin is 16fold higher than that of maltotriose. Compared to the kcat/Km value toward maltotriose, the values for longer substrates such as maltotetraose and maltopentaose are negligible) [Jeon 2014]; maltotriose + H2O -> maltose + D-glucose (the enzyme displays dual hydrolysis activity toward alpha-1,4- and alpha-1,6-glycosidic linkages, the catalytic efficiency of 6-O-maltosyl-beta-cyclodextrin is 16fold higher than that of maltotriose. Compared to the kcat/Km value toward maltotriose, the values for longer substrates such as maltotetraose and maltopentaose are negligible) [Jeon 2014]; soluble starch + H2O -> maltose + ? (the enzyme only releases maltose from polymers such as soluble starch, amylopectin, and glycogen, while maltose is rarely detected from reaction with amylose and pullulan) [Jeon 2014]
KM in Thermococcus sp.: 4.25 mM for maltotriose (pH 5.0, 85°C) [Jeon 2014]; 16.2 mM for maltopentaose (pH 5.0, 85°C) [Jeon 2014]; 18.2 mM for maltotetraose (pH 5.0, 85°C) [Jeon 2014]
kcat in Thermococcus sp.: 3.85 s-1 for maltopentaose (pH 5.0, 85°C) [Jeon 2014]; 3.95 s-1 for maltotetraose (pH 5.0, 85°C) [Jeon 2014]; 11.45 s-1 for maltotriose (pH 5.0, 85°C) [Jeon 2014]
kcat/KM in Thermococcus sp.: 0.22 mM-1 s-1 for maltotetraose (pH 5.0, 85°C) [Jeon 2014]; 0.24 mM-1 s-1 for maltopentaose (pH 5.0, 85°C) [Jeon 2014]; 2.7 mM-1 s-1 for maltotriose (pH 5.0, 85°C) [Jeon 2014]
Localisation in Thermococcus sp.: intracellular [Jeon 2014]
Subunits in Thermococcus sp.: monomer (1 * 70000, SDS-PAGE) [Jeon 2014]
Molecular weight in Thermococcus sp.: 67120 Da [Jeon 2014]; 70000 Da (1 * 70000, SDS-PAGE) [Jeon 2014]
pH optimum in Thermococcus sp.: 5 (alpha-1,4-glycosidic linkage hydrolysis) [Jeon 2014]; 6 (alpha-1,6-glycosidic linkage hydrolysis) [Jeon 2014]
pH range in Thermococcus sp.: 4-6 (pH 4.0: about 85% of maximal activity, pH 6.0: about 60% of maximal activity, alpha-1,4-glycosidic linkage hydrolysis of maltotriose) [Jeon 2014]; 4-8 (pH 4.0: about 50% of maximal activity, pH 8.0: about 70% of maximal activity, alpha-1,6-glycosidic linkage hydrolysis of 6-O-maltotetraosyl-beta-cyclodextrin) [Jeon 2014]
Temperature optimum in Thermococcus sp.: 85 °C (alpha-1,4-glycosidic linkage hydrolysis) [Jeon 2014]; 98 °C (alpha-1,6-glycosidic linkage hydrolysis) [Jeon 2014]
Temperature range in Thermococcus sp.: 60-95 °C (60°C; about 50% of maximal activity, 60°C: about 60% of maximal activity, alpha-1,4-glycosidic linkage hydrolysis of maltotriose) [Jeon 2014]; 80-98 °C (activity at 80°C is about 50% compared to the activity at 98°C, alpha-1,6-glycosidic linkage hydrolysis of 6-O-maltotetraosyl-beta-cyclodextrin) [Jeon 2014]
Thermal stability in Thermococcus sp.: 67 °C (melting temperature at pH 4.0) [Jeon 2014]; 85 °C (the half-life is 69 min, 225 min, and 255 min at pH 5.0, pH 6.0, and pH 7.0) [Jeon 2014]; 91 °C (melting temperature at pH 5.0) [Jeon 2014]; 105 °C (melting temperature at pH 6.0) [Jeon 2014]
Cloning in Thermococcus sp.: expressed the gene in Escherichia coli [Jeon 2014]
Names used in Thermococcus sp.: TCMA [Jeon 2014]

Protein in Thermotoga petrophila: A0A0U4KTC9 [Zafar 2016]
Substrates and products in Thermotoga petrophila: amylopektin + H2O -> ? [Zafar 2016]; dextrin + H2O -> ? [Zafar 2016]; soluble starch + H2O -> maltose + ? (maximum activity with 1.2 % soluble starch. Less activity is observed with starch from corn, rice, glycogen) [Zafar 2016]
Metals and ions in Thermotoga petrophila: Ca2+ (activity is increased to 150 % in the presence of calcium chloride) [Zafar 2016]
Inhibitors (-) in Thermotoga petrophila: 2-mercaptoethanol (4%, 1h, activity is decreased to 53%) [Zafar 2016]; acetone (40%, relative activity is decreased to 87%) [Zafar 2016]; Co2+ (1 mM, 37% loss of activity) [Zafar 2016]; EDTA (1 mM, 42% loss of activity. 5-10 mM, complete loss of activity) [Zafar 2016]; Isopropanol (40%, relative activity is decreased to 80%) [Zafar 2016]; K+ (1 mM, 1% loss of activity) [Zafar 2016]; Mg2+ (1 mM, 14% loss of activity) [Zafar 2016]; no considerable effect of organic solvents (ethanol, methanol, isopropanol, acetone and n-butanol) is observed on enzyme activity [Zafar 2016]; n-butanol (40%, relative activity is decreased to 85%) [Zafar 2016]; Ni2+ (1 mM, 28% loss of activity) [Zafar 2016]; SDS (4%, 1 h, complete loss of activity) [Zafar 2016]; Tween 20 (4%, 1h, activity is decreased to 71%) [Zafar 2016]; Tween 80 (4%, 1h, activity is decreased to 61%) [Zafar 2016]
Molecular weight in Thermotoga petrophila: 70000 Da (SDS-PAGE) [Zafar 2016]
Temperature optimum in Thermotoga petrophila: 85 °C [Zafar 2016]
pH stability in Thermotoga petrophila: 4 (after 1 h of incubation, the relative activity of the enzyme is 20%) [Zafar 2016]; 5 (after 1 h of incubation, the relative activity of the enzyme is 30%) [Zafar 2016]; 6 (the enzyme exhibits 80% relative activity after 4 h) [Zafar 2016]; 7 (maximum relative activity (100%) is obtained after 4 h at pH 7.0) [Zafar 2016]; 8 (the enzyme exhibits 70% relative activity after 3 h) [Zafar 2016]; 9 (activity is decreased to 30% after 1 h of incubation) [Zafar 2016]
Thermal stability in Thermotoga petrophila: 50 °C (2 h, purified enzyme retains 100 % relative activity. Ater 4 h of incubation, the relative activity of the enzyme is 80%) [Zafar 2016]; 60 °C (2 h, purified enzyme retains 100 % relative activity. Ater 4 h of incubation, the relative activity of the enzyme is 80%) [Zafar 2016]; 70 °C (2 h, purified enzyme retains 100 % relative activity. Ater 4 h of incubation, the relative activity of the enzyme is 72%) [Zafar 2016]; 80 °C (2 h, purified enzyme retains 100 % relative activity. Ater 4 h of incubation, the relative activity of the enzyme is 63%) [Zafar 2016]; 90 °C (2 h, 15% loss of activity. Ater 4 h of incubation, the relative activity of the enzyme is 54%) [Zafar 2016]; 100 °C (2 h, 22% loss of activity. Ater 4 h of incubation, the relative activity of the enzyme is 45%) [Zafar 2016]
Cloning in Thermotoga petrophila: expression in Escherichia coli BL21 (DE3), pET 21a (+) vector [Zafar 2016]
Application in Thermotoga petrophila: industry (the recombinant purified alpha-amylase enzyme from Thermotoga petrophila can be a potential candidate for use in many industrial processes; particularly, it can be helpful in starch saccharification due to the adaptive capability of the alpha-amylase to withstand unreceptive conditions used in industrial processes) [Zafar 2016]

Protein in Niallia circulans: studied in [Siggens 1987, Arai 1983]; P06547 [Yamashiro 2010]
Inhibitors (-) in Niallia circulans: beta-amylase-inhibitor (several strains of Streptomyces produce a beta-amylase inhibitor when grown on a medium containing starch and deoxynojirimycin) [Arai 1983]
Post-translational modification in Niallia circulans: proteolytic modification (the 60000 Da enzyme form is 3000 Da larger than the mature enzyme from Bacillus circulans, suggesting that processing of the enzyme is different between the two species) [Siggens 1987]
Variants in Niallia circulans: D170Q/L172F/Y173L (site-directed mutagenesis, the mutant shows reduced thermostability at 60°C compared to the wild-type enzyme) [Yamashiro 2010]; G48A/A51E (site-directed mutagenesis, the mutant shows increased thermostability at 60°C compared to the wild-type enzyme) [Yamashiro 2010]; I74V (site-directed mutagenesis, the mutant shows similar thermostability at 60°C as the wild-type enzyme) [Yamashiro 2010]; L135V (site-directed mutagenesis, the mutant shows reduced thermostability at 60°C compared to the wild-type enzyme) [Yamashiro 2010]; L172F/Y173L (site-directed mutagenesis, the mutant shows reduced thermostability at 60°C compared to the wild-type enzyme) [Yamashiro 2010]; L172F/Y173L/A174E (site-directed mutagenesis, the mutant shows reduced thermostability at 60°C compared to the wild-type enzyme) [Yamashiro 2010]; construction of 18 mutants containing ancestral residues derived from a bacterial, common-ancestral beta-amylase sequence, inferred using a phylogenetic tree composed of higher plant and bacterial amylase sequences. Several of these mutants are more thermostable than that of the wild-type amylase, one mutant has both greater activity and greater thermostability. It is necessary to conserve the residues surrounding an ancestral residue if thermostability is to be improved by the ancestral mutation method [Yamashiro 2010]; R118Q (site-directed mutagenesis, the mutant shows increased thermostability at 60°C compared to the wild-type enzyme) [Yamashiro 2010]; R311P/I312L (site-directed mutagenesis, the mutant shows similar thermostability at 60°C as the wild-type enzyme) [Yamashiro 2010]; R311P/I312L/S317A (site-directed mutagenesis, the mutant shows increased thermostability at 60°C compared to the wild-type enzyme) [Yamashiro 2010]; S133N/L135V (site-directed mutagenesis, the mutant shows increased activity compared to the wild-type enzyme) [Yamashiro 2010]; S137T/K138A (site-directed mutagenesis, the mutant shows reduced thermostability at 60°C compared to the wild-type enzyme) [Yamashiro 2010]; S317A (site-directed mutagenesis, the mutant shows increased activity compared to the wild-type enzyme) [Yamashiro 2010]; T116M (site-directed mutagenesis, the mutant shows reduced thermostability at 60°C compared to the wild-type enzyme) [Yamashiro 2010]; T116M/R118Q (site-directed mutagenesis, the mutant shows reduced thermostability at 60°C compared to the wild-type enzyme) [Yamashiro 2010]; T76V (site-directed mutagenesis, the mutant shows similar thermostability at 60°C as the wild-type enzyme) [Yamashiro 2010]
Variants in Niallia circulans: T98K/Y99L/A100V/D101E (site-directed mutagenesis, the mutant shows increased thermostability at 60°C compared to the wild-type enzyme) [Yamashiro 2010]; Y72D (site-directed mutagenesis, the mutant shows similar thermostability at 60°C as the wild-type enzyme) [Yamashiro 2010]; Y72D/I74V/T76V (site-directed mutagenesis, the mutant shows increased thermostability at 60°C compared to the wild-type enzyme) [Yamashiro 2010]
Subunits in Niallia circulans: three-dimensional structure modelling, overview [Yamashiro 2010]
pH optimum in Niallia circulans: 7.5 (assay at) [Yamashiro 2010]
Temperature optimum in Niallia circulans: 50 °C [Siggens 1987]; 40 °C (assay at) [Yamashiro 2010]
Thermal stability in Niallia circulans: 60 °C (half-life of the wild-type enzyme is 6.4 min) [Yamashiro 2010]
Cloning in Niallia circulans: 2 active enzyme forms are detected after expression in Escherichia coli, MW 60000 Da and MW 49000 Da. The 60000 Da enzyme form is 3000 Da larger than the mature enzyme from Bacillus circulans, suggesting that processing of the enzyme is different between the two species [Siggens 1987]; phylogenetic analysis, expression of wild-type and mutant enzymes in Escherichia coli Rosetta2 cells, subcloning in strain JM109 [Yamashiro 2010]

Protein in Camelus bactrianus: studied in [El-Fakharany 2009]
Substrates and products in Camelus bactrianus: amylopectin + H2O -> beta-maltose + ? [El-Fakharany 2009]; amylose + H2O -> beta-maltose [El-Fakharany 2009]; dextrin + H2O -> ? [El-Fakharany 2009]; glycogen + H2O -> beta-maltose [El-Fakharany 2009]; pullulan + H2O -> ? [El-Fakharany 2009]; soluble starch + H2O -> ? (starch granules from various sources) [El-Fakharany 2009]
Activators (+) in Camelus bactrianus: CaCl2 [El-Fakharany 2009]; MgCl2 [El-Fakharany 2009]; phenylmethanesulfonyl fluoride does not show any effect on enzyme activity [El-Fakharany 2009]; NaCl [El-Fakharany 2009]; Triton X-100 [El-Fakharany 2009]; Triton X-114 [El-Fakharany 2009]
Inhibitors (-) in Camelus bactrianus: Aprotinin [El-Fakharany 2009]; DTNB [El-Fakharany 2009]; EDTA [El-Fakharany 2009]; EGTA [El-Fakharany 2009]; iodoacetamide [El-Fakharany 2009]; N-ethylmalimide [El-Fakharany 2009]; Trypsin inhibitor [El-Fakharany 2009]; Urea [El-Fakharany 2009]
KM in Camelus bactrianus: 13.6 mg/l, starch as substrate [El-Fakharany 2009]
Specific activity in Camelus bactrianus: 561 µmol/min/mg [El-Fakharany 2009]
Source tissue in Camelus bactrianus: milk [El-Fakharany 2009]
Molecular weight in Camelus bactrianus: 61000 Da (DEAE-Sepharose and Sephadex G-100) [El-Fakharany 2009]
pH optimum in Camelus bactrianus: 7 [El-Fakharany 2009]
Temperature optimum in Camelus bactrianus: 30-40 °C [El-Fakharany 2009]
Purification in Camelus bactrianus: gel filtration [El-Fakharany 2009]
Names used in Camelus bactrianus: beta-amylase [El-Fakharany 2009]

Protein in Geobacillus stearothermophilus: studied in [Srivastava 1987, Srivastava 1984]
Metals and ions in Geobacillus stearothermophilus: Ba2+ (stimulates) [Srivastava 1987]; Ca2+ (stimulates) [Srivastava 1987]; K+ (stimulates) [Srivastava 1987]
Inhibitors (-) in Geobacillus stearothermophilus: Ag+ [Srivastava 1987]; Al3+ (mild inhibitor) [Srivastava 1987]; Cd2+ [Srivastava 1987]; EDTA (non-competitive) [Srivastava 1987]; Fe3+ [Srivastava 1987]; Hg2+ [Srivastava 1987]; iodoacetic acid [Srivastava 1987]; Mg2+ (mild inhibitor) [Srivastava 1987]; Mn2+ (mild inhibitor) [Srivastava 1987]; Ni2+ [Srivastava 1987]; Pb2+ [Srivastava 1987]; PCMB [Srivastava 1987, Srivastava 1984]; Zn2+ (mild inhibitor) [Srivastava 1987]; EDTA (non-competitive, Ca2+ fully restores activity) [Srivastava 1984]
KM in Geobacillus stearothermophilus: Km: 1.25 mg/ml for starch [Srivastava 1987]
Localisation in Geobacillus stearothermophilus: intracellular [Srivastava 1984]
Post-translational modification in Geobacillus stearothermophilus: glycoprotein (intracellular enzyme contains 0.8% carbohydrate) [Srivastava 1984]; no glycoprotein (extracellular enzyme contains no carbohydrate moiety) [Srivastava 1984]
Molecular weight in Geobacillus stearothermophilus: 57000 Da (gel filtration) [Srivastava 1987]
pH optimum in Geobacillus stearothermophilus: 6.9 [Srivastava 1987]
pH range in Geobacillus stearothermophilus: 5.5-10 (pH 5.5.: about 50% of maximal activity, pH 10.0: about 40% of maximal activity) [Srivastava 1987]
Temperature optimum in Geobacillus stearothermophilus: 80 °C [Srivastava 1987]
Temperature range in Geobacillus stearothermophilus: 85-90 °C (85°C: 83% of maximal activity, 90°C: 32.8% of maximal activity) [Srivastava 1987]
pH stability in Geobacillus stearothermophilus: 7-11.5 (20°C, 24 h, stable. Sharp decrease in activity at pH 12.0) [Srivastava 1987]

Protein in Halobacillus sp.: isolated from soil sample from a salt lake obtained from Yuncheng, China [Li 2011]; studied in [Yu 2013]
Natural substrates and products in Halobacillus sp.: maltose is the main product of soluble starch hydrolysis [Li 2011]
Substrates and products in Halobacillus sp.: starch + H2O -> maltose + ? (product: main product) [Yu 2013]
Metals and ions in Halobacillus sp.: Ca2+ (activates) [Li 2011]; NaCl (activates, best at 10-12% activity drops off dramatically at low NaCl concentrations) [Li 2011]; Ca2+ (strong stimulation) [Yu 2013]; NaCl (optimum concentration 12.5%) [Yu 2013]
Inhibitors (-) in Halobacillus sp.: Cu2+ [Li 2011]; diethyl dicarbonate (complete inhibition) [Li 2011]; EDTA [Li 2011, Yu 2013]; Fe3+ [Li 2011]; Hg2+ [Li 2011]; PMSF and 2-mercaptoethanol have no significant effect on the amylase activity [Li 2011]; Phenylarsine oxide (complete inhibition) [Li 2011]; Zn2+ [Li 2011]; diethyldicarbonate [Yu 2013]
Localisation in Halobacillus sp.: extracellular (the enzyme is secreted) [Li 2011]; extracellular [Yu 2013]
Source tissue in Halobacillus sp.: beta-amylase production starts from the post-exponential phase of bacterial growth and reached a maximum level during the early-stationary phase [Li 2011]
Subunits in Halobacillus sp.: x * 62000, SDS-PAGE [Yu 2013]
Molecular weight in Halobacillus sp.: 62000 Da (x * 62000, SDS-PAGE) [Yu 2013]
pH optimum in Halobacillus sp.: 8 [Li 2011]; 10 [Yu 2013]
pH range in Halobacillus sp.: 4-12 (activity range) [Li 2011]
Temperature optimum in Halobacillus sp.: 60 °C [Li 2011, Yu 2013]
Temperature range in Halobacillus sp.: 50-70 °C (activity range) [Li 2011]
Cloning in Halobacillus sp.: DNA and amino acid sequence determination and analysis, phylogenetic analysis [Li 2011]

Natural substrates and products in Cadaba farinosa: starch + H2O; comment, then products: beta-amylase is an exo-amylase acting on starch with the successive removal of maltose molecules from the non-reducing ends of the glucose polymers with inversion of the anomeric configuration (not stated) [Sagu 2016]
Substrates and products in Cadaba farinosa: starch + H2O beta-amylase is an exo-amylase acting on starch with the successive removal of maltose molecules from the non-reducing ends of the glucose polymers with inversion of the anomeric configuration; products: (not stated) [Sagu 2016]
Metals and ions in Cadaba farinosa: Ag+ activates 12% at 10 mM [Sagu 2016]; Ca2+ activates 11% at 10 mM [Sagu 2016]; K+ activates 10% at 10 mM [Sagu 2016]; Na+ activates 11% at 10 mM [Sagu 2016]
Inhibitors (-) in Cadaba farinosa: acetic acid 75% inhibition at 10 mM, 16.3% inhibition at 1 mM [Sagu 2016]; Citric acid complete inhibition at 5-10 mM, 84.7% inhibition at 1 mM [Sagu 2016]; CuSO4 over 94% inhibition at 1-10 mM [Sagu 2016]; FeCl3 complete inhibition at 1-10 mM [Sagu 2016]; Lactic acid complete inhibition at 10 mM, 58.3% inhibition at 1 mM [Sagu 2016]; no or poor effect by boric acid and urea at 1-10 mM [Sagu 2016]; salicylic acid complete inhibition at 10 mM, 61.4% inhibition at 1 mM [Sagu 2016]; Tannic acid complete inhibition at 10 mM, 81.8% inhibition at 1 mM [Sagu 2016]; ZnSO4 15% inhibition at 10 mM, no inhibition at 1 mM [Sagu 2016]
Source tissue in Cadaba farinosa: stem [Sagu 2016]
Subunits in Cadaba farinosa: x * 63000, SDS-PAGE [Sagu 2016]
Temperature optimum in Cadaba farinosa: 50 assay at [Sagu 2016]
pH stability in Cadaba farinosa: 5 7 purified native enzyme, 4°C, 4 h, over 65% activity remaining, rapid and almost complete loss of activity above [Sagu 2016]
Purification in Cadaba farinosa: native enzyme from powdered stems by three-phase partitioning (TPP), method evaluation and optimization, and model validation, overview [Sagu 2016]
KM (mM) in Cadaba farinosa: Michaelis-Menten kinetics and Lineweaver-Burk plots, Km and Vmax values at 50°C are estimated to be 2.81 mg/ml and 10.62 U/min, respectively [Sagu 2016]
Temperature Range [°C] in Cadaba farinosa: 50 70 high activity range [Sagu 2016]
Temperature Stability [°C] in Cadaba farinosa: 20 60 purified native enzyme, 1 h, pH 6.0, stable [Sagu 2016]; 80 purified native enzyme, 1 h, pH 6.0, 80% activity remaining [Sagu 2016]; 90 purified native enzyme, 1 h, pH 6.0, 5% activity remaining [Sagu 2016]
pH Optimum in Cadaba farinosa: 6.5 [Sagu 2016]
pH Range in Cadaba farinosa: 5 7 high activity range [Sagu 2016]

Protein in Triticum aestivum: studied in [French 1960, Hon 1979, Rexova 1967, Hidalgo 2013]; cv. Yangmai 158, isozymes type I and type II [Zhang 2005]
Natural substrates and products in Triticum aestivum: starch + H2O -> maltose + ? [Zhang 2005]
Substrates and products in Triticum aestivum: starch + H2O -> maltose + ? [French 1960, Rexova 1967]; amylose + H2O -> beta-maltose [Rexova 1967]; starch + H2O -> maltose + ? (soluble starch) [Zhang 2005]
Activators (+) in Triticum aestivum: rapid induction of type II beta-amylase by nitric oxide, from sodium nitroprusside, but not by gibberellin in seeds during the early stage of germination, sodium nitroprusside also directly induces the release of the enzyme from glutenin [Zhang 2005]
Source tissue in Triticum aestivum: caryopsis [Zhang 2005]; endosperm [Zhang 2005]; seed [Zhang 2005]; aleurone layer (beta-amylase activity is uniformly shared by endosperm and bran) [Hidalgo 2013]; endosperm (beta-amylase activity is uniformly shared by endosperm and bran) [Hidalgo 2013]; beta-amylase activity is totally absent in the embryo/scutellum [Hidalgo 2013]; pericarp (beta-amylase activity is uniformly shared by endosperm and bran) [Hidalgo 2013]
Subunits in Triticum aestivum: x * 19600, calculation of the minimum molecular weight from amino acid content [Rexova 1967]
Molecular weight in Triticum aestivum: 19600 Da (x * 19600, calculation of the minimum molecular weight from amino acid content) [Rexova 1967]
pH optimum in Triticum aestivum: 5.3 [French 1960]; 7 (assay at) [Zhang 2005]
pH range in Triticum aestivum: 3-8 (pH 3.0: about 70% of maximal activity, pH 8.0: about 60% of maximal activity) [French 1960]; 3-8.5 (pH 3.0: about 30% of maximal activity, pH 8.5: about 40% of maximal activity) [French 1960]
Temperature optimum in Triticum aestivum: 25 °C (assay at) [Zhang 2005]
pH stability in Triticum aestivum: 5-6 (immobilized enzyme, highest stability) [Hon 1979]
Purification in Triticum aestivum: partially by preparation of enzyme extract and heat treatment at 70°C for 20 min [Zhang 2005]
Application in Triticum aestivum: nutrition (comparison of polyphenol oxidase, alpha-amylase and beta-amylase activities of Triticum monococcum, Triticum turgidum and Triticum aestivum. Results demonstrate that several Triticum accessions have different enzymatic activities. Those accessions showing the most suitable enzymatic activities for the preparation of foods with the best technological quality should be used that also preserve the nutritional quality of the raw flour) [Hidalgo 2013]
Names used in Triticum aestivum: type I beta-amylase [Zhang 2005]; type II beta-amylase [Zhang 2005]

Protein in Pisum sativum: studied in [Lizotte 1990]
Reaction and mechanism in Pisum sativum: (alpha-D-glucopyranosyl-(1-4))n-alpha-D-glucopyranose + H2O = (alpha-D-glucopyranosyl-(1-4))n-2-alpha-D-glucopyranose + alpha-D-glucopyranosyl-(1-4)-beta-D-glucopyranose (multichain type mechanism) [Lizotte 1990]
Substrates and products in Pisum sativum: amylopectin + H2O -> beta-maltose + ? [Lizotte 1990]; amylose + H2O -> beta-maltose [Lizotte 1990]; glycogen + H2O -> beta-maltose [Lizotte 1990]; maltoheptaose + H2O -> ? [Lizotte 1990]; moderately branched glucans are better substrates than less branched or non-branched or highly branched glucans [Lizotte 1990]; no hydrolysis of beta-limit dextrin [Lizotte 1990]; starch + H2O -> maltose + ? (grains) [Lizotte 1990]
Inhibitors (-) in Pisum sativum: alpha-cyclohexaamylose [Lizotte 1990]; Cu2+ (CuCl2) [Lizotte 1990]; Hg2+ [Lizotte 1990]; iodoacetamide [Lizotte 1990]; maltose (competitive) [Lizotte 1990]; NEM [Lizotte 1990]; p-chloromercuriphenyl sulfonic acid [Lizotte 1990]; Schardinger maltodextrins (partial) [Lizotte 1990]
KM in Pisum sativum: Km: 1.67 mg/ml for soluble starch [Lizotte 1990]
Specific activity in Pisum sativum: 1030 µmol/min/mg [Lizotte 1990]
Source tissue in Pisum sativum: seedling (epicotyl of etiolated germinating seedlings) [Lizotte 1990]
Subunits in Pisum sativum: monomer (1 * 57000, SDS-PAGE) [Lizotte 1990]
Molecular weight in Pisum sativum: 55000 Da (gel filtration) [Lizotte 1990]; 57000 Da (1 * 57000, SDS-PAGE) [Lizotte 1990]
pH optimum in Pisum sativum: 6 [Lizotte 1990]
Thermal stability in Pisum sativum: 40 °C (thermal denaturation above) [Lizotte 1990]

Protein in Panicum miliaceum: studied in [Yamasaki 2003]
Natural substrates and products in Panicum miliaceum: starch + H2O -> ? (beta-amylase should be a key enzyme in starch degradation during the germination of millet seeds, enzyme activity increases during days 1-4 of germination) [Yamasaki 2003]
Substrates and products in Panicum miliaceum: amylopectin + H2O -> ? (114.6% of the activity with amylose, soluble starch, amylose and amylopectin are the most suitable substrates, exo-hydrolase that releases beta-maltose from the non-reducing end of alpha-1,4-linked poly- and oligoglucans until the first alpha-1,6-branching point along the substrate molecule is encountered) [Yamasaki 2003]; amylose + H2O -> ? (EX-I, soluble starch, amylose and amylopectin are the most suitable substrates, exo-hydrolase that releases beta-maltose from the non-reducing end of alpha-1,4-linked poly- and oligoglucans until the first alpha-1,6-branching point along the substrate molecule is encountered) [Yamasaki 2003]; glycogen + H2O -> ? (49.4% of the activity with amylose) [Yamasaki 2003]; maltoheptaose + H2O -> ? (34.6% of the activity with amylose) [Yamasaki 2003]; maltohexaose + H2O -> ? (23.3% of the activity with amylose) [Yamasaki 2003]; maltooligosaccharide + H2O -> ? (beta-amylase hydrolyzes maltooligosaccharides more readily as their degree of polymerization increases, this being strongest for maltooligosaccharides larger than 13 glucose residues and very weakly for maltotriose, exo-hydrolase that releases beta-maltose from the non-reducing end of alpha-1,4-linked poly- and oligoglucans until the first alpha-1,6-branching point along the substrate molecule is encountered) [Yamasaki 2003]; maltopentaose + H2O -> ? (13.8% of the activity with amylose) [Yamasaki 2003]; maltotetraose + H2O -> ? (7.6% of the activity with amylose) [Yamasaki 2003]; maltotriose + H2O -> ? (very poor substrate) [Yamasaki 2003]; starch + H2O -> ? (106.9% of the activity with amylose, soluble starch, amylose and amylopectin are the most suitable substrates, some activity against native starch, exo-hydrolase that releases beta-maltose from the non-reducing end of alpha-1,4-linked poly- and oligoglucans until the first alpha-1,6-branching point along the substrate molecule is encountered) [Yamasaki 2003]
Inhibitors (-) in Panicum miliaceum: Cu2+ (5 mM, 37°C, 30 min, about 80% inhibition) [Yamasaki 2003]; Hg2+ (5 mM, 37°C, 30 min, about 80% inhibition) [Yamasaki 2003]; Mn2+ (5 mM, 37°C, 30 min, about 80% inhibition) [Yamasaki 2003]; p-chloromercuribenzoate (0.01 mM, 100% inhibition) [Yamasaki 2003]
Specific activity in Panicum miliaceum: 103.9 µmol/min/mg (pH 4.5, 37°C, soluble starch) [Yamasaki 2003]
Source tissue in Panicum miliaceum: seed (germinating) [Yamasaki 2003]
Subunits in Panicum miliaceum: monomer (1 * 58000, SDS-PAGE) [Yamasaki 2003]
Molecular weight in Panicum miliaceum: 58000 Da (gel filtration) [Yamasaki 2003]
pH optimum in Panicum miliaceum: 5.5-6 [Yamasaki 2003]
Temperature optimum in Panicum miliaceum: 55 °C (optimum temperature after 30 min incubation) [Yamasaki 2003]
pI in Panicum miliaceum: 4.9 (isoelectric focusing) [Yamasaki 2003]
pH stability in Panicum miliaceum: 3.5-9 (15 h, 20°C, 50 mM McIlvaines buffer and sodium carbonate-boric acid buffer, stable in the range) [Yamasaki 2003]
Thermal stability in Panicum miliaceum: 55 °C (15 min, 50 mM NaOAc buffer, pH 6, stable up to) [Yamasaki 2003]

Protein in Medicago sativa: studied in [Kohno 1989]; L. cv. sonora [Doehlert 1982]
Substrates and products in Medicago sativa: starch + H2O -> maltose + ? (soluble; product: beta-maltose) [Kohno 1989]; amylopectin + H2O -> beta-maltose + ? [Doehlert 1982]; amylose + H2O -> beta-maltose [Doehlert 1982]; no hydrolysis of beta-limit dextrin [Doehlert 1982]; no activity with pullulan [Doehlert 1982]; starch + H2O -> maltose + ? (soluble) [Doehlert 1982]
Inhibitors (-) in Medicago sativa: NEM (partial) [Kohno 1989]; PCMB [Kohno 1989]; maltose (inhibits light amylase) [Doehlert 1982]
KM in Medicago sativa: 5.9 mg/ml for soluble starch, light amylase. 6.8 mg/ml for soluble starch for soluble starch, heavy amylase [Doehlert 1982]
Specific activity in Medicago sativa: 1077 µmol/min/mg [Kohno 1989]
Source tissue in Medicago sativa: seed [Kohno 1989]; root (tap root) [Doehlert 1982]
Subunits in Medicago sativa: x * 61000, SDS-PAGE [Kohno 1989]
Molecular weight in Medicago sativa: 61000 Da (x * 61000, SDS-PAGE) [Kohno 1989]; 41700 Da (light amylase, gel filtration) [Doehlert 1982]; 65700 Da (heavy amylase, gel filtration) [Doehlert 1982]
pH optimum in Medicago sativa: 7 [Kohno 1989]; 6 [Doehlert 1982]
Temperature optimum in Medicago sativa: 50 °C [Kohno 1989]
Thermal stability in Medicago sativa: 50 °C (5 h, 45% loss of activity) [Kohno 1989]; 60 °C (more than 2 h, 96% loss of activity) [Kohno 1989]

References:
[French 1960] French, D. beta-Amylases (1960), The Enzymes, 2nd Ed (Boyer, P. D. , Lardy, H. , Myrbäck, K. , eds. ), 4, 345-368.
[Lizotte 1990] Lizotte, P.A.; Henson, C.A.; Duke, S.H. Purification and characterization of pea epicotyl beta-amylase (1990), Plant Physiol., 92, 615-621.
[Siggens 1987] Siggens, K.W. Molecular cloning and characterization of the beta-amylase gene from Bacillus circulans (1987), Mol. Microbiol., 1, 86-91.
[Kohno 1989] Kohno, A.; Nanmori, T.; Shinke, R. Purification of beta-amylase from alfalfa (Medicago sativa L.) seeds (1989), J. Biochem., 105, 231-233.
[Srivastava 1987] Srivastava, R.A.K. Purification and chemical characterization of thermostable amylases produced by Bacillus stearothermophilus (1987), Enzyme Microb. Technol., 9, 749-754.
[Srivastava 1984] Srivastava, R.A.K. Studies on extracellular and intracellular purified amylases from a thermophilic Bacillus stearothermophilus (1984), Enzyme Microb. Technol., 6, 422-426.
[Arai 1983] Arai, M.; Sumida, M.; Nakatani, S.; Murao, S. A novel beta-amylase inhibitor (1983), Agric. Biol. Chem., 47, 183-185.
[Doehlert 1982] Doehlert, D.C.; Duke, S.H.; Anderson, L. beta-Amylases from alfalafa (Medicago sativa L.) Roots (1982), Plant Physiol., 69, 1096-1102.
[Hon 1979] Hon, C.C.; Reilly, P.J. Properties of beta-amylase immobilized to alkylamine porous silica (1979), Biotechnol. Bioeng., 21, 505-512.
[Rexova 1967] Rexova, L.; Kopec, Z.; Keil, B. Isolation and certain properties of wheat beta-amylase (1967), Collect. Czech. Chem. Commun., 32, 678-684.
[Yamasaki 2003] Yamasaki, Y. beta-Amylase in germinating millet seeds (2003), Phytochemistry, 64, 935-939.
[Zhang 2005] Zhang, H.; Shen, W.B.; Zhang, W.; Xu, L.L. A rapid response of beta-amylase to nitric oxide but not gibberellin in wheat seeds during the early stage of germination (2005), Planta, 220, 708-716.
[El-Fakharany 2009] El-Fakharany, E.M.; Serour, E.A.; Abdelrahman, A.M.; Haroun, B.M.; Redwan, e.l.-.R.M. Purification and characterization of camel (Camelus dromedarius) milk amylase (2009), Prep. Biochem. Biotechnol., 39, 105-123.
[Li 2011] Li, X.; Yu, H. Extracellular production of beta-amylase by a halophilic isolate, Halobacillus sp. LY9 (2011), J. Ind. Microbiol. Biotechnol., 38, 1837-1843.
[Yamashiro 2010] Yamashiro, K.; Yokobori, S.; Koikeda, S.; Yamagishi, A. Improvement of Bacillus circulans beta-amylase activity attained using the ancestral mutation method (2010), Protein Eng. Des. Sel., 23, 519-528.
[Jeon 2014] Jeon, E.J.; Jung, J.H.; Seo, D.H.; Jung, D.H.; Holden, J.F.; Park, C.S. Bioinformatic and biochemical analysis of a novel maltose-forming alpha-amylase of the GH57 family in the hyperthermophilic archaeon Thermococcus sp. CL1 (2014), Enzyme Microb. Technol., 60, 9-15.
[Hidalgo 2013] Hidalgo, A.; Brusco, M.; Plizzari, L.; Brandolini, A. Polyphenol oxidase, alpha-amylase and beta-amylase activities of Triticum monococcum, Triticum turgidum and Triticum aestivum: a two-year study (2013), J. Cereal Sci., 58, 51-58.
[Yu 2013] Yu, H.; Li, X. Characterization of extracellular beta-amylase and serine metalloprotease from a halophilic isolate, Halobacillus sp. LY4 (2013), J. Pure Appl. Microbiol., 7, 1515-1523.
[Zafar 2016] Zafar, A.; Aftab, M.; ud Din, Z.; Aftab, S.; Iqbal, I.; ul Haq, I. Cloning, purification and characterization of a highly Thermostable Amylase Gene of Thermotoga petrophila into Escherichia coli (2016), Appl. Biochem. Biotechnol., 178, 831-848 .
[Sagu 2016] Sagu, S.; Nso, E.; Homann, T.; Kapseu, C.; Rawel, H. Isolation and purification of beta-amylase from stems of Cadaba farinosa and determination of its characteristics (2016), Curr. Top. Pept. Protein Res., 17, 21-35 .